Verapamil
Drosophila melanogaster, Comparative Toxicogenomics Database, MeSH D014700

Verapamil results in decreased expression of protein:
- ABCB1 (PMID 23523950)

Interactions in context:
- Verapamil inhibits the reaction [[avermectin results in increased abundance of Calcium] which results in increased expression of ABCB1 protein] (PMID 23523950)
